ascorbate glutathione cycle

6 reactions in ModelSEED biochemistry, ordered through shared intermediates.

1. glutathione:dehydroascorbate oxidoreductase (rxn00821): 2 GSH + Dehydroascorbate <=> L-Ascorbate + H+ + Oxidized glutathione. EC 1.8.5.1
2. R09540 (rxn16382): H2O2 + 2 L-Ascorbate => 2 H2O + 2 H+ + 2 Ascorbate radical. EC 1.11.1.11
3. R03186 (rxn02280): 3 H+ + 2 Ascorbate radical => L-Ascorbate + Dehydroascorbate. EC 1.11.1.11
4. unnamed reaction (rxn45528): L-Ascorbate + H+ => 2 GSH + Dehydroascorbate. EC 1.8.5.1
5. monodehydroascorbate reductase (NADPH) (rxn23859): NADPH + 3 H+ + 2 Ascorbate radical => NADP + 2 L-Ascorbate. EC 1.6.5.-, 1.6.5.4
6. L-ascorbate peroxidase (rxn46957): L-Ascorbate + H+ => 2 Ascorbate radical

Classes: Reactive Oxygen Specie Degradation; Detoxification